# Mepacrine dihydrochloride
KEGG drug D02548
Also called: Quinacrine hydrochloride anhydrous; Giardiasis (TN)

Properties
* Formula: C23H30ClN3O. 2HCl
* Exact mass: 471.1611
* Mol weight: 472.87

Efficacy
* Antimalarial, Antiprotozoal

Classification
* Anatomical Therapeutic Chemical (ATC) classification > P ANTIPARASITIC PRODUCTS, INSECTICIDES AND REPELLENTS > P01 ANTIPROTOZOALS > P01A AGENTS AGAINST AMOEBIASIS AND OTHER PROTOZOAL DISEASES > P01AX Other agents against amoebiasis and other protozoal diseases > P01AX05 Mepacrine
* Antimicrobials > Antiparasitics > Agents against Amebiasis and other antiprotozoals > Others

Comment
* Acridine derivative
* ATC code: P01AX05
* Chemical structure group: DG01012

Cross-references
* CAS: 69-05-6
* PubChem: 17396719
* LigandBox: D02548
* NIKKAJI: J231.459B
